L-mimosine degradation

Organisms with evidence: Arabidopsis thaliana, Homo sapiens, Saccharomyces cerevisiae, Corynebacterium striatum, Streptococcus anginosus, Escherichia coli str. K-12 substr. MG1655, Ruegeria pomeroyi DSS-3, Roseovarius nubinhibens ISM, Corynebacterium sp., Gallus gallus, Fusobacterium nucleatum, Salmonella enterica subsp. enterica serovar Typhimurium str. LT2
Source: MetaCyc
The source copy stores no step order; order and directions below are inferred from shared metabolites.

Identifier: PWY-8431
Pathway class: Other Amino Acid Degradation
Expected taxonomic range: Bacteria; Mimoseae

Steps:
1. 2-aminoprop-2-enoate => 2-iminopropanoate (RXN-15124; spontaneous)
   enzyme: Cystine lyase CORI3 [Arabidopsis thaliana], encoded by CORI3 (At4g23600)
   enzyme: Cystathionine gamma-lyase [Homo sapiens], encoded by CTH (P32929)
   enzyme: Putative cystathionine beta-lyase [Saccharomyces cerevisiae], encoded by IRC7 (YFR055W); located in cytoplasm
   enzyme: Cystathionine beta-lyase [Saccharomyces cerevisiae], encoded by STR3 (YGL184C); located in peroxisomal membrane
   enzyme: Cysteine-S-conjugate beta-lyase [Corynebacterium striatum], encoded by metC (Q64HC5)
   enzyme: enzyme [Streptococcus anginosus], encoded by lcd (Q8L0M8)
   enzyme: Kynurenine--oxoglutarate transaminase 3 [Homo sapiens], encoded by CCBL2 (Q6YP21)
   enzyme: Kynurenine--oxoglutarate transaminase 1 [Homo sapiens], encoded by CCBL1 (Q16773)
   enzyme: Cystathionine beta-lyase, chloroplastic [Arabidopsis thaliana], encoded by CBL1 (At3g57050)
   enzyme: Cysteine synthase B [Escherichia coli], encoded by cysM (b2421); located in cytosol
   enzyme: Cysteine synthase A [Escherichia coli], encoded by cysK (b2414); located in cytosol
   enzyme: L-cysteate sulfo-lyase [Ruegeria pomeroyi], encoded by cuyA (SPOA0158)
   enzyme: L-cysteate sulfo-lyase [Roseovarius nubinhibens], encoded by cuyA (ISM_09626)
   enzyme: D-cysteine desulfhydrase [Escherichia coli], encoded by dcyD (b1919); located in cytosol
   enzyme: L-serine dehydratase/L-threonine deaminase [Homo sapiens], encoded by SDS (P20132)
   enzyme: Serine dehydratase-like [Homo sapiens], encoded by SDSL (Q96GA7)
   enzyme: L-threonine dehydratase catabolic TdcB [Escherichia coli], encoded by tdcB (b3117); located in cytosol
   enzyme: enzyme [Corynebacterium sp.], encoded by sdaA (Q8NQ09)
   enzyme: L-serine dehydratase TdcG [Escherichia coli], encoded by tdcG (b4471)
   enzyme: L-serine dehydratase 1 [Escherichia coli], encoded by sdaA (b1814); located in cytosol
   enzyme: L-serine dehydratase 2 [Escherichia coli], encoded by sdaB (b2797)
   enzyme: D-serine dehydratase [Escherichia coli], encoded by dsdA (b2366); located in cytosol
   enzyme: D-serine dehydratase [Gallus gallus], encoded by chDSD (A9CP13)
   enzyme: enzyme [Fusobacterium nucleatum], encoded by cdl (Q8L0X3)
   enzyme: Protein MalY [Escherichia coli], encoded by malY (b1622); located in cytosol
   enzyme: Cystathionine beta-lyase MetC [Escherichia coli], encoded by metC (b3008); located in cytosol
   enzyme: UPF0597 protein YhaM [Escherichia coli], encoded by cyuA (b4470); located in cytosol
   enzyme: Tryptophanase [Escherichia coli], encoded by tnaA (b3708); located in cytosol
2. 2-iminopropanoate + H2O => pyruvate + ammonium (EC 3.5.99.10; RXN-15127; spontaneous)
   enzyme: 2-iminopropanoate deaminase [Salmonella enterica], encoded by ridA (STM4458)
3. reaction without a stored equation (RXN-23662)
4. 3-hydroxy-4h-pyrid-4-one => 3,4-dihydroxypyridin (RXN-12947; spontaneous)
5. reaction without a stored equation (RXN-23665)
6. reaction without a stored equation (RXN-23668)
7. reaction without a stored equation (RXN-23669)
8. reaction without a stored equation (RXN-23667)

Genes (26): CORI3, CTH, IRC7, STR3, metC, lcd, CCBL2, CCBL1, CBL1, cysM, cysK, cuyA, dcyD, SDS, SDSL, tdcB, sdaA, tdcG, sdaB, dsdA, chDSD, cdl, malY, cyuA, tnaA, ridA
